Organism: Bacillus subtilis 168
Source: SubtiWiki

Genes in order:
1. yycO (BSU_40280): unknown
2. yycP (BSU_40270): unknown
3. yycQ (BSU_40260): unknown

Activated by: phoP

Operon: yycO to yycQ operon
